Pathway: 3-deoxy-D-manno-octulosonate biosynthesis
Organism: Salmonella dublin (strain CT_02021853)

Class: Carbohydrate biosynthesis

Sub-pathway: 3-deoxy-D-manno-octulosonate from D-ribulose 5-phosphate
Step 2 of 3: 2-dehydro-3-deoxyphosphooctonate aldolase, gene kdsA (SeD_A1551), UniProt B5FU23, EC 2.5.1.55
  D-arabinose 5-phosphate + phosphoenolpyruvate + H2O = 3-deoxy-alpha-D-manno-2-octulosonate-8-phosphate + phosphate [RHEA:14053]
  Location: Cytoplasm
  Evidence for the pathway: by sequence model
